An enzyme class
Reactions measured:
- H+ + NADPH + Progesterone <-> NADP+ + 5beta-Pregnane-3,20-dione
- NADP+ + 5beta-Cholestan-3-one <-> H+ + NADPH + Cholest-4-en-3-one
- NADP+ + 11beta,17alpha,21-Trihydroxy-5beta-pregnane-3,20-dione <-> H+ + NADPH + Cortisol
- Cortisol <-> 11beta,17alpha,21-Trihydroxy-5beta-pregnane-3,20-dione
- NADP+ + 17alpha,21-Dihydroxy-5beta-pregnane-3,11,20-trione <-> H+ + NADPH + Cortisone
- NADP+ + 11beta,21-Dihydroxy-3,20-oxo-5beta-pregnan-18-al <-> H+ + NADPH + Aldosterone
- NADP+ + 7alpha-Hydroxy-5beta-cholestan-3-one <-> H+ + NADPH + 7alpha-Hydroxycholest-4-en-3-one
- NADP+ + 7alpha,12alpha-Dihydroxy-5beta-cholestan-3-one <-> H+ + NADPH + 7alpha,12alpha-Dihydroxycholest-4-en-3-one
- H+ + NADPH + Androst-4-ene-3,17-dione <-> NADP+ + 5beta-Androstane-3,17-dione
- H+ + NADPH + Testosterone <-> NADP+ + 5beta-Androstane-17beta-ol-3-one
- H+ + NADPH + Boldenone <-> NADP+ + 5beta-Androst-1-en-17beta-ol-3-one

EC 1.3.1.3, Delta4-3-oxosteroid 5beta-reductase (SABIO-RK enzyme)
Other names: 5beta-cholestan-3-one:NADP+ 4,5-oxidoreductase; 3-oxo-Delta4-steroid 5beta-reductase; 5beta-reductase; androstenedione 5beta-reductase; cholestenone 5beta-reductase; cortisone 5beta-reductase; cortisone beta-reductase; cortisone Delta4-5beta-reductase; steroid 5beta-reductase; testosterone 5beta-reductase; Delta4-3-ketosteroid 5beta-reductase; Delta4-5beta-reductase; Delta4-hydrogenase; 4,5beta-dihydrocortisone:NADP+ Delta4-oxidoreductase; 3-oxo-5beta-steroid:NADP+ Delta4-oxidoreductase
Class: Oxidoreductases > Acting on the CH-CH group of donors > With NAD(+) or NADP(+) as acceptor